Protein complexes predicted from mass spectrometry experiments, hu.MAP 3.0, confidence level 2 of 6 (1 is the highest)
Organism: Homo sapiens

Complex 06189.1: HSD17B12, SFXN2, TOMM22
Complex 06190.1: MATN2, PLG, APOC3, ITIH1, THBS4, ADSS1
Complex 06191.1: MDM4, CSNK1A1, SPATA46, CSNK1A1L
Complex 06192.1: HNRNPA1, ILF2, ELAVL1, HNRNPUL2, ZFR, HNRNPAB, FAM120A, IGF2BP2
Complex 06193.1: FGFBP1, ZCCHC9
Complex 06194.1: DNAJC10, LTBP4, LTBP3, FBLN5
Complex 06195.1: CCAR1, AGGF1
Complex 06196.1: PABPC4L, PUM2, PAIP2B
Complex 06197.1: CD9, CD81, ACTG2, CAPS, IGSF8, SLC7A7
Complex 06198.1: ATP1A1, SEC61B, SLC25A3
Complex 06199.1: METTL18, CD1E, GTF2E1, FCGRT
Complex 06200.1: TP53, CUL7, ZNF841, ZNF761, CUL9, UBE2F, MRI1
Complex 06201.1: LEMD2, LSM14A, FNDC3A
Complex 06202.1: SCHIP1, FGF13
Complex 06203.1: PCP4, ARSF
Complex 06204.1: CD226, TMEM128
Complex 06205.1: SLITRK5, SLC25A52, SLC39A4, PIGW, TMEM143, DNAJC15
Complex 06206.1: DPM1, UQCC3
Complex 06207.1: ALDH2, ALDH6A1
Complex 06208.1: UBE2D1, UBE2D3, RNF25
Complex 06209.1: RAD23B, UBL7
Complex 06210.1: ERN1, GRIN1, HGSNAT, TMEM158, ASIC4, GABRQ
Complex 06211.1: EPHA2, ACVR1, ACVR2B
Complex 06212.1: PFDN1, ACTRT3, PDCL3
Complex 06213.1: SDC3, EFNB2
Complex 06214.1: MLXIP, MLX
Complex 06215.1: KANK2, KIF21A, CCAR2
Complex 06216.1: CTDSPL2, STK35
Complex 06217.1: RAP1GDS1, RAC3, RAP1B, RHOA, XPNPEP1
Complex 06218.1: MMP9, COL14A1
Complex 06219.1: SAP18, NKTR, CLK2, PPIG, ACIN1, LUC7L2, CCDC9
Complex 06220.1: CTAGE8, ANO6, MIA3, CTAGE6, MIA2, CTAGE1
Complex 06221.1: ITGB1, ITGA8, PTPRK, LGALS12
Complex 06222.1: DSG3, PRXL2A
Complex 06223.1: SLC25A52, EVA1B
Complex 06224.1: TRO, NCAPH2, NET1, SAMD11
Complex 06225.1: ALDOB, TREML1
Complex 06226.1: SYCE3, CAMSAP2, KIZ
Complex 06227.1: SYT1, VLDLR, MCTS1
Complex 06228.1: TMPRSS11D, DPP4, CXCL17, RPTN, VSIG10L, FNDC5
